A KEGG ortholog group

Name of this ortholog: mycolysin
KEGG ortholog K20744
Symbol: npr
EC: 3.4.24.31
